Reaction: L-ddCDP + ADP = L-ddCMP + H(+) + ATP
Mass and charge balanced.
Compounds:
- L-ddCDP (MNXM164867; sabiorkM:21226), C9H15N3O9P2, charge 0, SMILES N=C1C=CN([C@@H]2CC[C@H](COP(=O)(O)OP(=O)(O)O)O2)C(O)=N1
- ADP (MNXM40333; chebi:456216), C10H12N5O10P2, charge -3, SMILES NC1=NC=NC2=C1N=CN2[C@@H]1O[C@H](COP(=O)([O-])OP(=O)([O-])[O-])[C@@H](O)[C@H]1O
- L-ddCMP (MNXM164868; sabiorkM:23770), C9H14N3O6P, charge 0, SMILES N=C1C=CN([C@@H]2CC[C@H](COP(=O)(O)O)O2)C(O)=N1
- H(+) (MNXM1; mnx:PROTON), H, charge 1, SMILES [H+]
- ATP (MNXM3; chebi:30616), C10H12N5O13P3, charge -4, SMILES NC1=NC=NC2=C1N=CN2[C@@H]1O[C@H](COP(=O)([O-])OP(=O)([O-])OP(=O)([O-])[O-])[C@@H](O)[C@H]1O

The same reaction in each source database:
- SABIO-RK: ATP + L-ddCMP = ADP + L-ddCDP

Names: UMP/CMP kinase
EC numbers: 2.7.4.14 (UMP/CMP kinase)
Source identifiers: SABIO-RK 9697
MetaNetX MNXR133921
